Organism: Homo sapiens

Regulation collected from pathway and interaction resources:
- CSNK2A2 (Casein kinase II subunit alpha') acts on [this gene product] [HPRD, HPRD-phos, NetworKIN, PhosphoPoint, PhosphoSite, SIGNOR, iPTMnet, phosphoELM; PMID 18212344, 18452278, 18669648, 18691976, 18767875, 19413330, 19415658, 19651622, 19664994, 19664995, 20068231, 20166139, 2900140, 15302935, 17081983, 17570479]
- PRKAA2 (5'-AMP-activated protein kinase catalytic subunit alpha-2) inhibits [this gene product] [ACSN, HPRD, HPRD-phos, PhosphoPoint, PhosphoSite, SIGNOR, Wang, iPTMnet, phosphoELM; PMID 16326698, 9029219, 11052978, 18212344, 18669648, 18707149, 18767875, 19651622, 20068231, 20166139, 2900138, 7907095, 7915280, 19061860, 29899443, 12015362]
- CSNK2A1 (Casein kinase II subunit alpha) acts on [this gene product] [HPRD, HPRD-phos, PhosphoPoint, PhosphoSite, SIGNOR, iPTMnet, phosphoELM; PMID 18212344, 18452278, 18669648, 18691976, 18767875, 19413330, 19415658, 19651622, 19664994, 19664995, 20068231, 20166139, 2900140, 15302935, 17081983]
- PRKAA1 (5'-AMP-activated protein kinase catalytic subunit alpha-1) inhibits (majority of sources) or activates [this gene product] [ACSN, Cui2007, HPRD, HPRD-phos, PhosphoPoint, PhosphoSite, SIGNOR, Wang, iPTMnet, phosphoELM; PMID 16326698, 9029219, 11052978, 18212344, 18669648, 18707149, 18767875, 19651622, 20068231, 20166139, 2900138, 7907095, 7915280]
- BRCA1 (Breast cancer type 1 susceptibility protein) inhibits [this gene product] [BioGRID, HINT, HPRD, LMPID, Lit-BM-17, SIGNOR, SPIKE; PMID 19061860, 24565757, 16326698, 16698035, 18452305, 29899443, 12360400, 16713569]
- PRKAG2 (5'-AMP-activated protein kinase subunit gamma-2) inhibits [this gene product] [ACSN, KEGG, SIGNOR, Wang; PMID 16326698, 9029219, 12015362, 29899443]
- CAMK1 (Calcium/calmodulin-dependent protein kinase type 1) acts on [this gene product] [PhosphoPoint, PhosphoSite; PMID 15302935, 17081983, 2900140]
- CAMK1D (Calcium/calmodulin-dependent protein kinase type 1D) acts on [this gene product] [PhosphoPoint, PhosphoSite; PMID 15302935, 17081983, 2900140]
- CAMK1G (Calcium/calmodulin-dependent protein kinase type 1G) acts on [this gene product] [PhosphoPoint, PhosphoSite; PMID 15302935, 17081983, 2900140]
- PRKAA1+PRKAA2+PRKAB1+PRKAB2+PRKAG1+PRKAG2+PRKAG3 complex inhibits [this gene product] [SIGNOR, SPIKE; PMID 12015362, 29899443, 11052978]
- PRKACA (cAMP-dependent protein kinase catalytic subunit alpha) inhibits [this gene product] [HPRD, PhosphoSite, SIGNOR, Sparser, iPTMnet, phosphoELM; PMID 2900138, 7907095, 19700529]
- PRKAB1 (5'-AMP-activated protein kinase subunit beta-1) inhibits [this gene product] [ACSN, Wang; PMID 16326698, 9029219]
- PRKAB2 (5'-AMP-activated protein kinase subunit beta-2) inhibits [this gene product] [ACSN, Wang; PMID 16326698, 9029219]
- PRKAG1 (5'-AMP-activated protein kinase subunit gamma-1) inhibits [this gene product] [ACSN, Wang; PMID 16326698, 9029219]
- PRKAG3 (5'-AMP-activated protein kinase subunit gamma-3) inhibits [this gene product] [ACSN, Wang; PMID 16326698, 9029219]
- COP1 (E3 ubiquitin-protein ligase COP1) inhibits [this gene product] [SIGNOR; PMID 16794074]
- MID1IP1 (Mid1-interacting protein 1) activates [this gene product] [SIGNOR; PMID 20952656]
- MYC (Myc proto-oncogene protein) activates [this gene product] [SPIKE; PMID 17093053]
- PPP4C (Serine/threonine-protein phosphatase 4 catalytic subunit) activates [this gene product] [SIGNOR; PMID 25050742]
- TRIB3 (Tribbles homolog 3) inhibits [this gene product] [SIGNOR; PMID 16794074]
- SREBF1 (Sterol regulatory element-binding protein 1) induces transcription of [this gene product] [ARACNe-GTEx, ENCODE-proximal, ExTRI, HOCOMOCO, KEGG, NTNU.Curated, ReMap, SIGNOR, TFactS, DoRothEA confidence A; PMID 11907029, 11994399, 12871210, 20139635, 22279139, 23300015]
- MLXIPL (Carbohydrate-responsive element-binding protein) induces transcription of [this gene product] [ExTRI, NTNU.Curated, SIGNOR; PMID 15496471, 17716660, 20100709, 20139635, 21453770]
- NR1H3 (Oxysterols receptor LXR-alpha) induces transcription of [this gene product] [ExTRI, NTNU.Curated; PMID 11027684, 20139635, 24265317]
- CREB1 (Cyclic AMP-responsive element-binding protein 1) induces transcription of [this gene product] [TRRUST, DoRothEA confidence D; PMID 19842072]
- CREBZF (CREB/ATF bZIP transcription factor) induces transcription of [this gene product] [ExTRI, NTNU.Curated; PMID 24265317]
- THRB (Thyroid hormone receptor beta) induces transcription of [this gene product] [NTNU.Curated; PMID 11907029]
- Transcription factors without a cited paper, each regulates transcription of [this gene product]: CEBPA [HOCOMOCO, PAZAR, RegNetwork, TRED, DoRothEA confidence A]
- Phosphorylation at Ser2 by PRKAA2 [KEA; PMID 11052978, 2900138]
- Phosphorylation at Ser22 by PRKAA1 [HPRD, KEA; PMID 11052978, 18212344, 18669648, 18707149, 18767875, 19651622, 20068231, 20166139, 2900138]; PRKAA2 [HPRD, KEA; PMID 11052978, 18212344, 18669648, 18707149, 18767875, 19651622, 20068231, 20166139, 2900138]
- Phosphorylation at Ser23 by PRKAA1 [HPRD; PMID 11052978, 18212344, 18669648, 18707149, 18767875, 19651622, 20068231, 20166139, 2900138]; PRKAA2 [HPRD; PMID 11052978, 18212344, 18669648, 18707149, 18767875, 19651622, 20068231, 20166139, 2900138]
- Phosphorylation at Ser25 by CAMK1 [KEA; PMID 15302935, 17081983, 2900140]; CAMK1D [KEA; PMID 15302935, 17081983, 2900140]; CAMK1G [KEA; PMID 15302935, 17081983, 2900140]
- Phosphorylation at Ser29 by CSNK2A2 [HPRD, KEA, SIGNOR; PMID 18212344, 18452278, 18669648, 18691976, 18767875, 19413330, 19415658, 19651622, 19664994, 19664995, 20068231, 20166139, 2900140, 15302935, 17081983, 17570479]; CSNK2A1 [HPRD, KEA, SIGNOR; PMID 18212344, 18452278, 18669648, 18691976, 18767875, 19413330, 19415658, 19651622, 19664994, 19664995, 20068231, 20166139, 2900140, 15302935, 17081983]
- Phosphorylation at Ser62 by CAMK1 [KEA; PMID 15302935, 17081983, 2900140]; CAMK1D [KEA; PMID 15302935, 17081983, 2900140]; CAMK1G [KEA; PMID 15302935, 17081983, 2900140]
- Phosphorylation at Ser66 by CSNK2A2 [HPRD, KEA, PhosphoSite, phosphoELM; PMID 18212344, 18452278, 18669648, 18691976, 18767875, 19413330, 19415658, 19651622, 19664994, 19664995, 20068231, 20166139, 2900140, 15302935, 17081983]; CSNK2A1 [HPRD, KEA, PhosphoSite, phosphoELM; PMID 18212344, 18452278, 18669648, 18691976, 18767875, 19413330, 19415658, 19651622, 19664994, 19664995, 20068231, 20166139, 2900140, 15302935, 17081983]
- Phosphorylation at Ser78 by PRKACA [KEA, phosphoELM; PMID 7907095]
- Dephosphorylation at Ser80 by PPP4C [SIGNOR; PMID 25050742]
- Phosphorylation at Ser80 by PRKAG2 [HPRD, KEA, PhosphoSite, SIGNOR; PMID 18212344, 18669648, 18707149, 18767875, 19651622, 20068231, 20166139, 2900138, 7907095, 11052978, 12015362, 29899443]; PRKAG1 [HPRD, KEA, PhosphoSite, SIGNOR; PMID 18212344, 18669648, 18707149, 18767875, 19651622, 20068231, 20166139, 2900138, 7907095, 11052978, 12015362, 29899443]; PRKAG3 [HPRD, KEA, PhosphoSite, SIGNOR; PMID 18212344, 18669648, 18707149, 18767875, 19651622, 20068231, 20166139, 2900138, 7907095, 11052978, 12015362, 29899443]; PRKAA1 [HPRD, KEA, PhosphoSite, SIGNOR; PMID 18212344, 18669648, 18707149, 18767875, 19651622, 20068231, 20166139, 2900138, 7907095, 11052978, 12015362, 29899443]; PRKAB1 [HPRD, KEA, PhosphoSite, SIGNOR; PMID 18212344, 18669648, 18707149, 18767875, 19651622, 20068231, 20166139, 2900138, 7907095, 11052978, 12015362, 29899443]; PRKAB2 [HPRD, KEA, PhosphoSite, SIGNOR; PMID 18212344, 18669648, 18707149, 18767875, 19651622, 20068231, 20166139, 2900138, 7907095, 11052978, 12015362, 29899443]; PRKAA2 [HPRD, KEA, PhosphoSite, SIGNOR; PMID 18212344, 18669648, 18707149, 18767875, 19651622, 20068231, 20166139, 2900138, 7907095, 11052978, 12015362, 29899443]; PPP4C [SIGNOR; PMID 25050742]
- Phosphorylation at Ser115 by PRKACA [HPRD, KEA, PhosphoSite, phosphoELM; PMID 7907095]
- Phosphorylation at Ser117 by PRKAA1 [HPRD, KEA, PhosphoSite, phosphoELM; PMID 11052978, 18212344, 18669648, 18707149, 18767875, 19651622, 20068231, 20166139, 2900138]; PRKAA2 [HPRD, KEA, PhosphoSite, phosphoELM; PMID 11052978, 18212344, 18669648, 18707149, 18767875, 19651622, 20068231, 20166139, 2900138]
- Phosphorylation at Ser1123 by PRKACA [KEA; PMID 2900138, 7907095]; PRKAA1 [KEA; PMID 2900138, 7907095]; PRKAA2 [KEA; PMID 2900138, 7907095]
- Phosphorylation at Ser1138 by PRKAA1 [KEA; PMID 7915280]; PRKAA2 [KEA; PMID 7915280]
- Phosphorylation at Ser1143 by PRKACA [KEA; PMID 2900138, 7907095]; PRKAA1 [KEA; PMID 2900138, 7907095]; PRKAA2 [KEA; PMID 2900138, 7907095]
- Phosphorylation at Ser1158 by PRKAA1 [KEA; PMID 7915280]; PRKAA2 [KEA; PMID 7915280]
- Phosphorylation at Ser1201 by PRKACA [KEA, SIGNOR, phosphoELM; PMID 2900138, 7907095]; PRKAA1 [HPRD, KEA, SIGNOR; PMID 2900138, 7907095]; PRKAA2 [KEA; PMID 2900138, 7907095]
- Phosphorylation at Ser1216 by PRKAA1 [KEA; PMID 7915280]; PRKAA2 [KEA; PMID 7915280]
- Phosphorylation at Ser1238 by PRKACA [HPRD, KEA, PhosphoSite, phosphoELM; PMID 2900138, 7907095]; PRKAA1 [HPRD, KEA, PhosphoSite, phosphoELM; PMID 2900138, 7907095]; PRKAA2 [KEA; PMID 2900138, 7907095]
- Phosphorylation at Ser1253 by PRKAA1 [KEA; PMID 7915280]; PRKAA2 [KEA; PMID 7915280]
- Binding partners, no direction known: [this gene product] [DIP, HINT; PMID 20457939, 29899443]; ATXN1 [HPRD, SPIKE; PMID 16713569]; CHGB [HPRD, SPIKE; PMID 16169070, 16713569]; NFKB1 [KEGG]; PML [KEGG]

Intercellular roles and location: intracellular, receptor
NetPath pathways: Corticotropin-releasing hormone (CRH); Ghrelin; Leptin

Target: ACACA
Identifier: Q13085
Protein name: Acetyl-CoA carboxylase 1